Reaction: 1,2-Diacyl-sn-glycerol(14:0/20:5(5Z,8Z,11Z,14Z,17Z)) (MNXM1091508) + Phosphatidylcholine(20:5(5Z,8Z,11Z,14Z,17Z)/20:5(5Z,8Z,11Z,14Z,17Z)) (MNXM1093792) = 1-20:5(5Z,8Z,11Z,14Z,17Z)-2-lysophosphatidylcholine (MNXM1091654) + Triacylglycerol (14:0/20:5(5Z,8Z,11Z,14Z,17Z)/20:5(5Z,8Z,11Z,14Z,17Z)) (MNXM1094169)
Not balanced or not checked.
Compounds:
- 1,2-Diacyl-sn-glycerol(14:0/20:5(5Z,8Z,11Z,14Z,17Z)) (MNXM1091508; biggM:12dgr140205n3)
- Phosphatidylcholine(20:5(5Z,8Z,11Z,14Z,17Z)/20:5(5Z,8Z,11Z,14Z,17Z)) (MNXM1093792; biggM:pc205n3)
- 1-20:5(5Z,8Z,11Z,14Z,17Z)-2-lysophosphatidylcholine (MNXM1091654; biggM:1agpc205)
- Triacylglycerol (14:0/20:5(5Z,8Z,11Z,14Z,17Z)/20:5(5Z,8Z,11Z,14Z,17Z)) (MNXM1094169; biggM:tag140205n3205n3)

The same reaction in each source database:
- BiGG: 1-20:5(5Z,8Z,11Z,14Z,17Z)-2-lysophosphatidylcholine + Triacylglycerol (14:0/20:5(5Z,8Z,11Z,14Z,17Z)/20:5(5Z,8Z,11Z,14Z,17Z)) = 1,2-Diacyl-sn-glycerol(14:0/20:5(5Z,8Z,11Z,14Z,17Z)) + Phosphatidylcholine(20:5(5Z,8Z,11Z,14Z,17Z)/20:5(5Z,8Z,11Z,14Z,17Z))

Names: Phospholipid: diacylglycerol acyltransferase (14:0/20:5(5Z,8Z,11Z,14Z,17Z)/20:5(5Z,8Z,11Z,14Z,17Z))

Source identifiers: BiGG PLDAGAT_MYRS_EPA_EPA_PC_6_c
MetaNetX MNXR161633
